Childhood Medulloblastoma
Organism: Homo sapiens
Source: DisGeNet, disease

Members (43):
APC, ATOH1, BRCA2, BRD2, BRD3, BRD4, CCNE1, CDK6, CTNNB1, DNMT1, EHMT1, ERBB2, ESR2, FLI1, HIC1, IRS2, KAT6A, KDM4B, KDM4C, L3MBTL2, L3MBTL3, MPL, MYC, MYCL, MYCN, OTX2, PDGFRA, PIK3CG, PRAME, PTCH1, PTCH2, RASSF1, S100A10, S100A4, S100A6, SCG5, SCML2, SKP2, SMYD4, STAT3, STRADA, SUFU, VAV1